Methylmercury Compounds
Caenorhabditis elegans, Comparative Toxicogenomics Database, MeSH D008767

Methylmercury Compounds results in increased expression of mRNA:
- acl-6, cebp-1, dod-20, nhr-178, nhr-49, sbp-1, stdh-2, ugt-11, ugt-13, ugt-14, ugt-25, ugt-41, ugt-63, ugt-8, ugt-9, vit-2, vit-6 (PMID 31851340)
- gst-38, hsp-16.1, mrp-7 (PMID 24266639)
- gst-4 (PMID 31935438)
- SKN1 (PMID 23609499)

Methylmercury Compounds results in decreased expression of mRNA:
- C17G10.7 (PMID 31851340)

Methylmercury Compounds results in increased activity of promoter:
- gst-4 (PMID 21633332)

Interactions in context:
- [Manganese co-treated with Methylmercury Compounds] results in increased expression of ACE-2 mRNA (PMID 30336192)
- [Manganese co-treated with Methylmercury Compounds] results in increased expression of CAT-1 mRNA (PMID 30336192)
- CEBP-1 gene mutant form results in decreased susceptibility to Methylmercury Compounds (PMID 31851340)
- [Manganese co-treated with Methylmercury Compounds] results in increased expression of CTL-3 mRNA (PMID 30336192)
- [MRP-7 mutant form results in increased susceptibility to Methylmercury Compounds] which results in increased expression of GST-1 mRNA (PMID 24266639)
- Methylmercury Compounds promotes the reaction [SKN-1 protein results in increased expression of GST-38 mRNA] (PMID 20855423)
- Methylmercury Compounds promotes the reaction [SKN-1 protein results in increased expression of GST-4 mRNA] (PMID 20855423)
- [MRP-7 mutant form results in increased susceptibility to Methylmercury Compounds] which results in increased expression of HSP-16.1 mRNA (PMID 24266639)
- [MRP-7 mutant form results in increased susceptibility to Methylmercury Compounds] which results in increased expression of HSP-4 mRNA (PMID 24266639)
- [MRP-7 mutant form results in increased susceptibility to Methylmercury Compounds] which results in increased expression of HSP-6 mRNA (PMID 24266639)
- MRP-7 mutant form results in increased susceptibility to Methylmercury Compounds (PMID 24266639)
- MRP-7 protein results in decreased susceptibility to Methylmercury Compounds (PMID 24266639)
- NRDE-2 protein affects the susceptibility to Methylmercury Compounds (PMID 34905692)
- PASH-1 protein affects the susceptibility to Methylmercury Compounds (PMID 34905692)
- PDR-1 gene mutant form inhibits the reaction [Methylmercury Compounds results in increased expression of SKN1 mRNA] (PMID 23609499)
- PDR-1 gene mutant form results in increased susceptibility to Methylmercury Compounds (PMID 23609499)
- RRF-1 protein affects the susceptibility to Methylmercury Compounds (PMID 34905692)
- RRF-3 protein affects the susceptibility to Methylmercury Compounds (PMID 34905692)
- SKN-1 results in decreased susceptibility to Methylmercury Compounds (PMID 20855423, 24194349)
- [Manganese co-treated with Methylmercury Compounds] results in increased expression of SOD-3 mRNA (PMID 30336192)
- [Manganese co-treated with Methylmercury Compounds] results in increased expression of SOD-4 mRNA (PMID 30336192)

Effects on cell and tissue processes:
- [MRP-7 mutant form results in increased susceptibility to Methylmercury Compounds] which results in increased cell death, in Dopaminergic Neurons (PMID 24266639)
- Methylmercury Compounds results in decreased cellular respiration, in Body Regions, Mitochondria (PMID 34905692)
- [Methylmercury Compounds results in increased mitochondrial depolarization] which results in decreased cellular respiration, in Body Regions, Mitochondria (PMID 34905692)
- NRDE-2 protein affects the reaction [Methylmercury Compounds results in decreased cellular respiration], in Body Regions, Mitochondria (PMID 34905692)
- NRDE-2 protein affects the reaction [[Methylmercury Compounds results in increased mitochondrial depolarization] which results in decreased cellular respiration], in Body Regions, Mitochondria (PMID 34905692)
- PASH-1 protein affects the reaction [Methylmercury Compounds results in decreased cellular respiration], in Body Regions, Mitochondria (PMID 34905692)
- PASH-1 protein affects the reaction [[Methylmercury Compounds results in increased mitochondrial depolarization] which results in decreased cellular respiration], in Body Regions, Mitochondria (PMID 34905692)
- RRF-1 protein affects the reaction [Methylmercury Compounds results in decreased cellular respiration], in Body Regions, Mitochondria (PMID 34905692)
- RRF-1 protein affects the reaction [[Methylmercury Compounds results in increased mitochondrial depolarization] which results in decreased cellular respiration], in Body Regions, Mitochondria (PMID 34905692)
- RRF-3 protein affects the reaction [Methylmercury Compounds results in decreased cellular respiration], in Body Regions, Mitochondria (PMID 34905692)
- RRF-3 protein affects the reaction [[Methylmercury Compounds results in increased mitochondrial depolarization] which results in decreased cellular respiration], in Body Regions, Mitochondria (PMID 34905692)
- Methylmercury Compounds affects dendrite morphogenesis, in Head, Dopaminergic Neurons (PMID 31935438)
- [Methylmercury Compounds results in increased pharyngeal pumping] which results in increased feeding behavior, in Pharynx (PMID 34905692)
- RRF-1 protein affects the reaction [Methylmercury Compounds results in increased feeding behavior], in Pharynx (PMID 34905692)
- RRF-1 protein affects the reaction [[Methylmercury Compounds results in increased pharyngeal pumping] which results in increased feeding behavior], in Pharynx (PMID 34905692)
- RRF-3 protein affects the reaction [Methylmercury Compounds results in increased feeding behavior], in Pharynx (PMID 34905692)
- RRF-3 protein affects the reaction [[Methylmercury Compounds results in increased pharyngeal pumping] which results in increased feeding behavior], in Pharynx (PMID 34905692)
- Methylmercury Compounds affects glutathione metabolic process, in Body Regions, Intracellular Space (PMID 34905692)
- [Methylmercury Compounds affects glutathione metabolic process] which results in decreased abundance of Glutathione, in Body Regions, Intracellular Space (PMID 34905692)
- NRDE-2 protein affects the reaction [[Methylmercury Compounds affects glutathione metabolic process] which results in decreased abundance of Glutathione], in Body Regions, Intracellular Space (PMID 34905692)
- PASH-1 protein affects the reaction [[Methylmercury Compounds affects glutathione metabolic process] which results in decreased abundance of Glutathione], in Body Regions, Intracellular Space (PMID 34905692)
- RRF-1 protein affects the reaction [[Methylmercury Compounds affects glutathione metabolic process] which results in decreased abundance of Glutathione], in Body Regions, Intracellular Space (PMID 34905692)
- RRF-3 protein affects the reaction [[Methylmercury Compounds affects glutathione metabolic process] which results in decreased abundance of Glutathione], in Body Regions, Intracellular Space (PMID 34905692)
- Methylmercury Compounds results in increased lipid storage, in Body Regions (PMID 34905692)
- NRDE-2 protein affects the reaction [Methylmercury Compounds results in increased lipid storage], in Body Regions (PMID 34905692)
- PASH-1 protein affects the reaction [Methylmercury Compounds results in increased lipid storage], in Body Regions (PMID 34905692)
- RRF-1 protein affects the reaction [Methylmercury Compounds results in increased lipid storage], in Body Regions (PMID 34905692)
- RRF-3 protein affects the reaction [Methylmercury Compounds results in increased lipid storage], in Body Regions (PMID 34905692)
- [Manganese co-treated with Methylmercury Compounds] results in decreased locomotion (PMID 30336192)
- Methylmercury Compounds results in decreased locomotion (PMID 30336192)
- Methylmercury Compounds results in decreased locomotion involved in locomotory behavior (PMID 34905692)
- PASH-1 protein affects the reaction [Methylmercury Compounds results in decreased locomotion involved in locomotory behavior] (PMID 34905692)
- RRF-1 protein affects the reaction [Methylmercury Compounds results in decreased locomotion involved in locomotory behavior] (PMID 34905692)
- RRF-3 protein affects the reaction [Methylmercury Compounds results in decreased locomotion involved in locomotory behavior] (PMID 34905692)
- Methylmercury Compounds results in decreased mitochondrial chromosome, in Mitochondria (PMID 34905692)
- [Methylmercury Compounds results in decreased mitochondrial DNA replication] which results in decreased mitochondrial chromosome, in Mitochondria (PMID 34905692)
- NRDE-2 protein affects the reaction [Methylmercury Compounds results in decreased mitochondrial chromosome], in Mitochondria (PMID 34905692)
- NRDE-2 protein affects the reaction [[Methylmercury Compounds results in decreased mitochondrial DNA replication] which results in decreased mitochondrial chromosome], in Mitochondria (PMID 34905692)
- PASH-1 protein affects the reaction [Methylmercury Compounds results in decreased mitochondrial chromosome], in Mitochondria (PMID 34905692)
- PASH-1 protein affects the reaction [[Methylmercury Compounds results in decreased mitochondrial DNA replication] which results in decreased mitochondrial chromosome], in Mitochondria (PMID 34905692)
- RRF-1 protein affects the reaction [Methylmercury Compounds results in decreased mitochondrial chromosome], in Mitochondria (PMID 34905692)
- RRF-1 protein affects the reaction [[Methylmercury Compounds results in decreased mitochondrial DNA replication] which results in decreased mitochondrial chromosome], in Mitochondria (PMID 34905692)
- RRF-3 protein affects the reaction [Methylmercury Compounds results in decreased mitochondrial chromosome], in Mitochondria (PMID 34905692)
- RRF-3 protein affects the reaction [[Methylmercury Compounds results in decreased mitochondrial DNA replication] which results in decreased mitochondrial chromosome], in Mitochondria (PMID 34905692)
- Methylmercury Compounds results in increased mitochondrial depolarization, in Body Regions, Mitochondria (PMID 34905692)
- NRDE-2 protein affects the reaction [Methylmercury Compounds results in increased mitochondrial depolarization], in Body Regions, Mitochondria (PMID 34905692)
- PASH-1 protein affects the reaction [Methylmercury Compounds results in increased mitochondrial depolarization], in Body Regions, Mitochondria (PMID 34905692)
- RRF-1 protein affects the reaction [Methylmercury Compounds results in increased mitochondrial depolarization], in Body Regions, Mitochondria (PMID 34905692)
- RRF-3 protein affects the reaction [Methylmercury Compounds results in increased mitochondrial depolarization], in Body Regions, Mitochondria (PMID 34905692)
- Methylmercury Compounds results in decreased mitochondrial DNA replication, in Mitochondria (PMID 34905692)
- [Methylmercury Compounds results in decreased mitochondrial DNA replication] which results in decreased mitochondrion, in Mitochondria (PMID 34905692)
- NRDE-2 protein affects the reaction [Methylmercury Compounds results in decreased mitochondrial DNA replication], in Mitochondria (PMID 34905692)
- NRDE-2 protein affects the reaction [[Methylmercury Compounds results in decreased mitochondrial DNA replication] which results in decreased mitochondrion], in Mitochondria (PMID 34905692)
- PASH-1 protein affects the reaction [Methylmercury Compounds results in decreased mitochondrial DNA replication], in Mitochondria (PMID 34905692)
- PASH-1 protein affects the reaction [[Methylmercury Compounds results in decreased mitochondrial DNA replication] which results in decreased mitochondrion], in Mitochondria (PMID 34905692)
- RRF-1 protein affects the reaction [Methylmercury Compounds results in decreased mitochondrial DNA replication], in Mitochondria (PMID 34905692)
- RRF-1 protein affects the reaction [[Methylmercury Compounds results in decreased mitochondrial DNA replication] which results in decreased mitochondrion], in Mitochondria (PMID 34905692)
- RRF-3 protein affects the reaction [Methylmercury Compounds results in decreased mitochondrial DNA replication], in Mitochondria (PMID 34905692)
- RRF-3 protein affects the reaction [[Methylmercury Compounds results in decreased mitochondrial DNA replication] which results in decreased mitochondrion], in Mitochondria (PMID 34905692)
- Methylmercury Compounds results in decreased mitochondrion, in Mitochondria (PMID 34905692)
- NRDE-2 protein affects the reaction [Methylmercury Compounds results in decreased mitochondrion], in Mitochondria (PMID 34905692)
- PASH-1 protein affects the reaction [Methylmercury Compounds results in decreased mitochondrion], in Mitochondria (PMID 34905692)
- RRF-1 protein affects the reaction [Methylmercury Compounds results in decreased mitochondrion], in Mitochondria (PMID 34905692)
- RRF-3 protein affects the reaction [Methylmercury Compounds results in decreased mitochondrion], in Mitochondria (PMID 34905692)
- [Manganese co-treated with Methylmercury Compounds] results in increased negative regulation of brood size (PMID 30336192)
- [Methylmercury Compounds co-treated with Manganese] results in decreased nematode larval development (PMID 30336192)
- Methylmercury Compounds results in decreased nematode larval development (PMID 30336192)
- [Methylmercury Compounds co-treated with Manganese] results in decreased pharyngeal pumping (PMID 30336192)
- Methylmercury Compounds results in increased pharyngeal pumping, in Pharynx (PMID 34905692)
- RRF-1 protein affects the reaction [Methylmercury Compounds results in increased pharyngeal pumping], in Pharynx (PMID 34905692)
- RRF-3 protein affects the reaction [Methylmercury Compounds results in increased pharyngeal pumping], in Pharynx (PMID 34905692)
- CEBP-1 gene mutant form inhibits the reaction [Methylmercury Compounds results in increased positive regulation of feeding behavior] (PMID 31851340)
- Methylmercury Compounds results in increased positive regulation of feeding behavior (PMID 31851340)
- CEBP-1 gene mutant form inhibits the reaction [Methylmercury Compounds results in increased positive regulation of lipid storage] (PMID 31851340)
- Methylmercury Compounds results in increased positive regulation of lipid storage (PMID 31851340)
- CEBP-1 gene mutant form inhibits the reaction [[Methylmercury Compounds results in increased positive regulation of triglyceride biosynthetic process] which results in increased abundance of Triglycerides] (PMID 31851340)
- [Methylmercury Compounds results in increased positive regulation of triglyceride biosynthetic process] which results in increased abundance of Triglycerides (PMID 31851340)
- Methylmercury Compounds results in decreased response to dopamine, in Body Regions (PMID 34905692)
- NRDE-2 protein affects the reaction [Methylmercury Compounds results in decreased response to dopamine], in Body Regions (PMID 34905692)
- PASH-1 protein affects the reaction [Methylmercury Compounds results in decreased response to dopamine], in Body Regions (PMID 34905692)
- RRF-1 protein affects the reaction [Methylmercury Compounds results in decreased response to dopamine], in Body Regions (PMID 34905692)
- RRF-3 protein affects the reaction [Methylmercury Compounds results in decreased response to dopamine], in Body Regions (PMID 34905692)
- Methylmercury Compounds affects triglyceride homeostasis (PMID 31851340)
- Methylmercury Compounds affects triglyceride metabolic process, in Body Regions (PMID 34905692)
- [Methylmercury Compounds affects triglyceride metabolic process] which results in increased abundance of Triglycerides, in Body Regions (PMID 34905692)
- NRDE-2 protein affects the reaction [[Methylmercury Compounds affects triglyceride metabolic process] which results in increased abundance of Triglycerides], in Body Regions (PMID 34905692)
- PASH-1 protein affects the reaction [[Methylmercury Compounds affects triglyceride metabolic process] which results in increased abundance of Triglycerides], in Body Regions (PMID 34905692)
- RRF-1 protein affects the reaction [[Methylmercury Compounds affects triglyceride metabolic process] which results in increased abundance of Triglycerides], in Body Regions (PMID 34905692)
- RRF-3 protein affects the reaction [[Methylmercury Compounds affects triglyceride metabolic process] which results in increased abundance of Triglycerides], in Body Regions (PMID 34905692)
